ZNF8: pathway-derived functional interactions
Reactome functional interaction network. Organism: Homo sapiens.

ZNF8 is acted on by [expression control] EBF1, FOS, NFYB.